Reaction: Succinyl-CoA + D-Glutamine <-> Coenzyme A + N-Succinyl-D-glutamine (SABIO-RK)

Geobacillus kaustophilus: Acyltransferases (EC 2.3.1), GK0925 (Q5L1H0). Source: Evolution of enzymatic activities in the enolase superfamily: N-succinylamino acid racemase and a new pathway for the irreversible conversion of D- to L-amino acids (PMID 16584181).
  - D-Glutamine + Succinyl-CoA => N-Succinyl-D-glutamine + Coenzyme A; recombinant; pH 7.9, 25 °C; Km(D-Glutamine) 0.018 ± 0.001 M, kcat/Km(D-Glutamine) 130 ± 2 M^-1 s^-1, kcat 2.3 ± 0.1 s^-1, concentration(Succinyl-CoA) 0.005 M